MNXR193917: reaction in the MetaNetX namespace

Reaction: H(+) + methanopterin + L-glutamate = sarcinapterin + H2O
Mass and charge balanced.
Compounds:
- H(+) (MNXM1; mnx:PROTON), H, charge 1, SMILES [H+]
- methanopterin (MNXM61625; chebi:37660), C30H41N6O16P, charge 0, SMILES CC1=C([C@@H](C)NC2=CC=C(C[C@H](O)[C@H](O)[C@H](O)CO[C@H]3O[C@H](COP(=O)(O)O[C@@H](CCC(=O)O)C(=O)O)[C@@H](O)[C@H]3O)C=C2)N=C2C(=O)N=C(N)N=C2N1
- L-glutamate (MNXM741173; chebi:29985), C5H8NO4, charge -1, SMILES [NH3+][C@@H](CCC(=O)[O-])C(=O)[O-]
- sarcinapterin (MNXM725413; chebi:64493), C35H48N7O19P, charge 0, SMILES CC1=C([C@@H](C)NC2=CC=C(C[C@H](O)[C@H](O)[C@H](O)CO[C@H]3O[C@H](COP(=O)(O)O[C@@H](CCC(=O)O)C(=O)N[C@@H](CCC(=O)O)C(=O)O)[C@@H](O)[C@H]3O)C=C2)N=C2C(=O)N=C(N)N=C2N1
- H2O (WATER; mnx:WATER), H2O, charge 0, SMILES [H]O[H]

The same reaction in each source database:
- MetaCyc RXN-22441: L-glutamate + methanopterin => sarcinapterin + H2O
